Pathway: LPS lipid A biosynthesis
Organism: Pseudomonas fluorescens (strain SBW25)

Class: Bacterial outer membrane biogenesis

Member: Bifunctional protein GlmU, gene glmU (PFLU_6116), UniProt C3K1E4, EC 2.7.7.23, 2.3.1.157
  alpha-D-glucosamine 1-phosphate + acetyl-CoA = N-acetyl-alpha-D-glucosamine 1-phosphate + CoA + H(+) [RHEA:13725]
  N-acetyl-alpha-D-glucosamine 1-phosphate + UTP + H(+) = UDP-N-acetyl-alpha-D-glucosamine + diphosphate [RHEA:13509]
  Cofactors: Mg(2+)
  Location: Cytoplasm
  Function: Catalyzes the last two sequential reactions in the de novo biosynthetic pathway for UDP-N-acetylglucosamine (UDP-GlcNAc). The C-terminal domain catalyzes the transfer of acetyl group from acetyl coenzyme A to glucosamine-1-phosphate (GlcN-1-P) to produce N-acetylglucosamine-1-phosphate (GlcNAc-1-P), which is converted into UDP-GlcNAc by the transfer of uridine 5-monophosphate (from uridine 5-triphosphate), a reaction catalyzed by the N-terminal domain.
  Evidence for the pathway: by sequence model
Member: Lipid-A-disaccharide synthase, gene lpxB (PFLU_1283), UniProt C3K6G9, EC 2.4.1.182
  a lipid X + a UDP-2-N,3-O-bis[(3R)-3-hydroxyacyl]-alpha-D-glucosamine = a lipid A disaccharide + UDP + H(+) [RHEA:67828]
  Evidence for the pathway: by sequence model
Member: UDP-3-O-acylglucosamine N-acyltransferase, gene lpxD (PFLU_1280), UniProt C3K605, EC 2.3.1.191
  a UDP-3-O-[(3R)-3-hydroxyacyl]-alpha-D-glucosamine + a (3R)-hydroxyacyl-[ACP] = a UDP-2-N,3-O-bis[(3R)-3-hydroxyacyl]-alpha-D-glucosamine + holo-[ACP] + H(+) [RHEA:53836]
  Evidence for the pathway: by sequence model
